Pathway figure: Proposed MBT biosynthetic pathway
Paper: Analyses of MbtB, MbtE, and MbtF Suggest Revisions to the Mycobactin Biosynthesis Pathway in Mycobacterium tuberculosis. Matthew D. McMahon, et al. J Bacteriol. 2012 Jun;194(11):2809-2818. PMC3370630, F7

Caption: Proposed MBT biosynthetic pathway. For brevity, only the MBT derivatives with α,β desaturation of the fatty acyl chain are shown. Fully saturated fatty acyl chains are likely to be formed by Rv1347c recognizing substrates tethered to Rv1344 prior to FadE14 catalysis of the α,β desaturation. Enzymes previously noted as MBT tailoring enzymes are proposed to be involved in the precursor biosynthesis that provides the amino acid substrates for the NRPS components of the megasynthase. Assembly of MBT involves the function of the NRPS/PKS megasynthase, with MbtB, MbtE, and MbtF interacting with MbtH. Release of MBT from the megasynthase produces derivatives containing β-methyl oxazoline rings. The mechanism of ring demethylation is not yet known. ACP, acyl carrier protein; A, adenylation domain; PCP, peptidyl carrier protein domain; C, condensation domain; Cy, cyclization domain; TeII, type II thioesterase; KS, ketosynthase; AT, acyltransferase; KR, ketoreductase; E, epimerase.
